# C1z-C8y:O2x-*:C1a+C1z+N1y-C1a+C8y+N4y; C1z-C8y:O2x-*:C1b+C1z+C5x-C1b+C8y+C8y
KEGG reaction class RC03423 (atom-type changes at the reaction centre, the different atoms and the matched atoms)

[Substrate-product pairs]
- Aurachin C / Aurachin C epoxide

[Reactions]
- Aurachin C + NADH + H+ + Oxygen <=> Aurachin C epoxide + NAD+ + H2O (R11384)
- Aurachin C + NADPH + H+ + Oxygen <=> Aurachin C epoxide + NADP+ + H2O (R11385)
